phenylalanyl-cyclo(cysteinyltyrosyl-tryptophyl-ornithyl-threonyl-penicillamine)threoninamide
Homo sapiens, Comparative Toxicogenomics Database, MeSH C049352

Interactions in context:
- phenylalanyl-cyclo(cysteinyltyrosyl-tryptophyl-ornithyl-threonyl-penicillamine)threoninamide inhibits the reaction [Dronabinol results in increased phosphorylation of MAPK1 protein] (PMID 16434616)
- phenylalanyl-cyclo(cysteinyltyrosyl-tryptophyl-ornithyl-threonyl-penicillamine)threoninamide inhibits the reaction [Dronabinol results in increased phosphorylation of MAPK3 protein] (PMID 16434616)
